HLA-A (Homo sapiens): relations recorded in Comparative Toxicogenomics Database

HLA-A is affected by 17beta-estradiol [PMID 19619570, 21185374]; 2,3,7,8-tetrachlorodibenzodioxine [PMID 19619570, 22574217]; 4,4'-sulfonyldiphenol [PMID 34186270]; Aflatoxin G1 [PMID 20381597]; Arsenic Trioxide [PMID 19128835]; Bisphenol B [PMID 34186270]; Delta(9)-tetrahydrocannabinol [PMID 32103029]; FR900359 [PMID 37730182]; N(alpha)-methyl-L-tryptophan [PMID 31054353]; N-methyl-4-phenylpyridinium [PMID 24810058]; all-trans-retinoic acid [PMID 33167477]; antimycin A [PMID 33512557]; aristolochic acid A [PMID 33212167]; benzo[a]pyrene [PMID 27901495]; beryllium sulfate [PMID 16314022]; bisphenol A [PMID 34186270]; brinzolamide [PMID 25811541]; bupropion [PMID 25811541]; butanal [PMID 26079696]; butyric acid [PMID 34581912]; caffeine [PMID 35688186]; cefoxitin [PMID 25811541]; ceric oxide [PMID 24821434]; chloropicrin [PMID 26352163]; cisplatin [PMID 21858171].
HLA-A is affected by dexamethasone [PMID 25047013]; diflunisal [PMID 25811541]; disodium selenite [PMID 18175754]; diuron [PMID 35967413]; doxorubicin [PMID 29803840]; entinostat [PMID 27188386]; erythromycin A [PMID 25811541]; etoposide [PMID 25811541]; formaldehyde [PMID 18045764]; hydralazine [PMID 17183730]; ifosfamide [PMID 25811541]; ivermectin [PMID 32959892]; ketorolac [PMID 25811541]; leflunomide [PMID 25811541]; lipopolysaccharide [PMID 30501627]; malathion [PMID 32069766]; minocycline [PMID 25811541]; piroxicam [PMID 21858171]; potassium dichromate [PMID 23718831]; quercitrin [PMID 25193878]; sodium arsenite [PMID 25879800]; sunitinib [PMID 31533062]; tebufenpyrad [PMID 33512557]; thimerosal [PMID 27188386]; topiramate [PMID 25811541].
HLA-A is affected by valproic acid [PMID 17183730, 19101580, 23179753, 25979313, 27188386, 28001369]; zidovudine [PMID 25811541]; zoledronic acid [PMID 24714768].